# Probable ubiquinone biosynthesis protein ubiB (ubiB, b3835, UniProt P0A6A0)

Organism: Escherichia coli K-12 MG1655
EC: 2.7.-.-
Location: Cell inner membrane; Multi-pass membrane protein
General function: Involved in transferase activity, transferring phosphorus-containing groups
Specific function: Required, probably indirectly, for the hydroxylation of 2-octaprenylphenol to 2-octaprenyl-6-hydroxy-phenol, the fourth step in ubiquinone biosynthesis. Specific for aerobically grown log-phase cells

## Reactions
2-Polyprenylphenol + Oxygen + NADPH <=> 2-Polyprenyl-6-hydroxyphenol + NADP + Water

## Metabolites
2-Octaprenyl-6-hydroxyphenol; 2-Octaprenylphenol; Hydrogen ion; NADP; NADPH; Oxygen; Ubiquinone-0; Water

## Gene Ontology
Process: cellular metabolic process; coenzyme metabolic process; cofactor metabolic process; metabolic process; oxidoreduction coenzyme metabolic process; ubiquinone biosynthetic process; ubiquinone metabolic process

## References
PMID 9278503, PMID 15919996, PMID 1379743, PMID 16738553, PMID 9422602, PMID 3309887, PMID 10960098